Possible Homo sapiens genes, matched automatically to the figure's text: TLR3, MYD88, TLR7, TRAF6, TLR9, TRAF3, IRF7, IRF3, TBK1, CGAS, MAVS

Caption: (A) TLR Signaling and IRF transcription factors promote IFN production. TLRs located at the plasma membrane or endosomes detect conserved microbial patterns, leading to the recruitment of TIR-containing adaptor proteins and the activation of Myd88-dependent or -independent signaling cascades that result in IFN expression via the transcription factors IRF3 and IRF7. Recruitment of Myd88 triggers the activation of TRAF6 and the IKK complex, which facilitates IRF7 activation and expression of IFN-α. TRIF and TRAM recruitment induces the auto-ubiquitination of TRAF3 and activation of the kinases TBK1 and IKKε. TBK1 and IKKε phosphorylate IRF3, which translocates and induces the expression of type I IFN-β. Signaling via TLR3 occurs in a Myd88-independent manner via the adaptors TRIF, TRAF3, TBK1, and IKKε. (B) DNA- and RNA-sensing pathways and type I IFN production. Schematic representation detailing the detection and signaling mediated via nucleic acid sensors. Detection of dsDNA results in a conformational change and the activation of cGAS enzymatic activity. cGAS synthesizes cGAMP from the precursors ATP and GTP. cGAMP binds to STING dimers at the ER membrane, which triggers conformational changes to facilitate STING oligomerization and translocation to the ER–Golgi intermediate compartment (ERGIC) and Golgi, where STING recruits TBK1. STING-mediated TBK1 recruitment leads to TBK1 autophosphorylation, STING phosphorylation recruitment of IRF3. Phosphorylated IRF3 can then dimerize and translocate to the nucleus to induce the expression of type I interferons. In addition to IRF3, STING also promotes NF-κB activity and the formation of LC3-bound autophagosomes through a non-canonical autophagy pathway. RIG-I and MDA5 can sense immunostimulatory RNA that enters the cytosol, from viral or endogenous sources. Following the detection of RNA, RIG-I or Mda5 undergoes conformational changes to allow exposure and multimerization of CARD domains. CARD–CARD multimers form interactions with the downstream adaptor protein MAVS. MAVS is localized to the outer membranes of mitochondria and peroxisomes. Following activation, MAVS forms prion-like oligomers, which facilitate the activation of TBK1 IKKε, which can activate IRF3 and NF-κB to induce the expression of type I IFNs and proinflammatory cytokines
Paper: Interferons in human inborn errors of disease. Laurel Stine, et al. mBio. 2025 Aug;16(8). PMC12345149, F1
Pathway figure: TLR Signaling and IRF transcription factors promote IFN production
